Organism: Mus musculus
Source: miRTarBase
Content: experimentally tested microRNA to target interactions; genes are those of the organism named

Weak evidence from HITS-CLIP, PMID 19536157 (1):
Tns4

Weak evidence from HITS-CLIP, PMID 21258322 (3):
- Gla (galactosidase, alpha)
- Opa3 (optic atrophy 3)
- Samd7 (sterile alpha motif domain containing 7)

Weak evidence from HITS-CLIP, PMID 23142080 (6):
- Nr3c1 (nuclear receptor subfamily 3, group C, member 1)
- Col4a1 (collagen, type IV, alpha 1)
- Klhl31 (kelch-like 31)
- Sco1 (SCO1 cytochrome c oxidase assembly protein)
- Zfp953 (zinc finger protein 953)
- Pld5 (phospholipase D family member 5)

Weak evidence from HITS-CLIP, PMID 23597149 (1):
- Iffo2 (intermediate filament family orphan 2)

Weak evidence from HITS-CLIP, PMID 25083871 (3):
Slc25a46, Atp2b2, Serpinb5

microRNA: mmu-miR-3057-5p
